Phenolsulfonphthalein
Rattus norvegicus, Comparative Toxicogenomics Database, MeSH D010637

Interactions in context:
- ABCC2 protein affects the export of Phenolsulfonphthalein (PMID 15618741)
- Phenolsulfonphthalein inhibits the reaction [Oleic Acid results in increased expression of TBXA2R mRNA] (PMID 11263294)

Effects on cell and tissue processes:
- [Probenecid results in decreased excretion] which results in decreased transport of Phenolsulfonphthalein, in Urine (PMID 22161506)
- [Probenecid results in decreased excretion] which results in decreased transport of Phenolsulfonphthalein, in Bile (PMID 22161506)
